Metabolism and reactive oxygen species (ROS) formation from endodormancy until ecodormancy
Bud Dormancy in Perennial Fruit Tree Species: A Pivotal Role for Oxidative Cues. Rémi Beauvieux, et al. Front Plant Sci. 2018;9:657. PMC5969045, F1

Metabolism and reactive oxygen species (ROS) formation from endodormancy until ecodormancy. From endodormancy to ecodormancy, metabolism is of primary importance. Storage lipids and amino acids are degraded through the gluconeogenesis pathway to yield glucose. Glucose car be interverted to starch and/or sucrose. It can also be degraded through the glycolysis pathway to yield pyruvate that will migrate to the mitochondria and will be metabolized through the tricarboxylic acid (TCA) cycle to enable oxidative phosphorylation to occur with reducing power in the form of nicotinamide adenine dinucleotide (NADH) and flavine adenine dinucleotide (FADH2). This progressive reactivation of oxidative phosphorylation during endodormancy release is partly responsible for ROS formation with gluconeogenesis. Glucose may also be oxidized via the pentose phosphate pathway (PPP) to yield reducing power in the form of nicotinamide adenine dinucleotide phosphate (NADPH), enabling the detoxification system to operate. During endodormancy release period, there is a net positive accumulation of ROS that trigger mechanisms of endodormancy release. During ecodormancy, oxidative phosphorylation is more efficient and enable energy production and mechanisms of growth that are necessary for bud bursting and flowering.
